CKS1B (CDC28 protein kinase regulatory subunit 1B)
Signalling relations curated in SPIKE. Organism: Homo sapiens.

- Upstream: MYC activates (+) CKS1B by transcription regulation. MYC putative target genes [Zeller 2006, PMID 17093053]
- Upstream: FOXM1 activates (+) CKS1B by transcription regulation [Wang 2005, PMID 16314512]
- Downstream: CKS1B activates (+) CycB-Cdc2 by physical interaction, acting on CDK1 [Muller 2010, PMID 20015071]
- Interacts with: CDK1 (IP) [PMID 9276444, 16189514]; CDK2 (IP) [PMID 8601310, 16189514]; DUSP1 (Y2H) [PMID 17145710]; SKP1 (Y2H) [PMID 17145710]; SKP2 (IP) [PMID 12813041, 16189514]; SYVN1 (IP) [PMID 16713569]